tyrosine biosynthesis II

Organism: Mus musculus
Source: MouseCyc (gene list; steps from MetaCyc)

Identifier: TYRSYN2

Genes (3): Pah, Pcbd1, Paics
